Regulated entity: EIF2A
Type: protein
Organism: Homo sapiens
Identifier: Q9BY44
Protein name: Eukaryotic translation initiation factor 2A

Curated causal relations that act on it:
- EIF2AK4 (eIF-2-alpha kinase GCN2) down-regulates the activity of EIF2A by phosphorylation.
  Evidence (PMID 19498172; Homo sapiens): Activated GCN2 phosphorylates and inhibits eukaryotic translation initiation factor 2A (eIF2α), leading to a transient reduction in protein synthesis, while enhancing the translation of ATF4 ( xref ), a transcription factor that activates stress-induced gene expression ( xref – xref ).